A drug

## Properties
* Formula: C19H16ClN2O3. Na
* Exact mass: 378.0747
* Mol weight: 378.78

## Efficacy
* Immunomodulator

Name of this drug: Laquinimod sodium (USAN)
KEGG drug D08938

## Classification
* Anatomical Therapeutic Chemical (ATC) classification > N NERVOUS SYSTEM > N07 OTHER NERVOUS SYSTEM DRUGS > N07X OTHER NERVOUS SYSTEM DRUGS > N07XX Other nervous system drugs > N07XX10 Laquinimod

## Comment
* Treatment of multiple sclerosis
* ATC code: N07XX10

## Cross-references
* CAS: 248282-07-7
* PubChem: 96025621
* LigandBox: D08938
